3,8-divinyl protochlorophyllide a 8-vinyl-reductase (ferredoxin)
KEGG ortholog K21231
Symbol: bciB
EC: 1.3.7.13

[Reactions catalysed]
  Protochlorophyllide + 2 Oxidized ferredoxin <=> Divinylprotochlorophyllide + 2 Reduced ferredoxin + 2 H+ (R11519)

[Pathways]
  Porphyrin metabolism (map00860)
  Metabolic pathways (map01100)

[Functional classification]
  Enzymes > 1. Oxidoreductases > 1.3  Acting on the CH-CH group of donors > 1.3.7  With an iron-sulfur protein as acceptor > 1.3.7.13  3,8-divinyl protochlorophyllide a 8-vinyl-reductase (ferredoxin)

[Genes in model organisms]
  Synechocystis sp. PCC 6803: slr1923

[Cross-references]
  COG: COG1035

[References]
  Saunders AH et al. Characterization of BciB: a ferredoxin-dependent 8-vinyl-protochlorophyllide reductase from the green sulfur bacterium Chloroherpeton thalassium. Biochemistry 52:8442-51 (2013) doi:10.1021/bi401172b
